11-nor-delta(9)-tetrahydrocannabinol-9-carboxylic acid
Mus musculus, Comparative Toxicogenomics Database, MeSH C016780

Interactions in context:
- [FABP1 protein affects the transport of Dronabinol] which affects the abundance of 11-nor-delta(9)-tetrahydrocannabinol-9-carboxylic acid (PMID 30232874)

Effects on cell and tissue processes:
- [Dronabinol affects lipid metabolic process] which results in increased abundance of 11-nor-delta(9)-tetrahydrocannabinol-9-carboxylic acid, in Corpus Striatum (PMID 29408467)
- [Dronabinol affects lipid metabolic process] which results in increased abundance of 11-nor-delta(9)-tetrahydrocannabinol-9-carboxylic acid, in Hippocampus (PMID 29408467)
- [Dronabinol affects lipid metabolic process] which results in increased abundance of 11-nor-delta(9)-tetrahydrocannabinol-9-carboxylic acid, in Cerebellum (PMID 29408467)
- [Dronabinol affects lipid metabolic process] which results in increased abundance of 11-nor-delta(9)-tetrahydrocannabinol-9-carboxylic acid, in Thalamus (PMID 29408467)
- [Dronabinol affects lipid metabolic process] which results in increased abundance of 11-nor-delta(9)-tetrahydrocannabinol-9-carboxylic acid, in Cerebral Cortex (PMID 29408467)
- [Dronabinol affects lipid metabolic process] which results in increased abundance of 11-nor-delta(9)-tetrahydrocannabinol-9-carboxylic acid, in Mesencephalon (PMID 29408467)
- [Dronabinol affects lipid metabolic process] which results in increased abundance of 11-nor-delta(9)-tetrahydrocannabinol-9-carboxylic acid, in Brain Stem (PMID 29408467)
